Organism: Homo sapiens

Regulation collected from pathway and interaction resources:
- BCL2 (Apoptosis regulator Bcl-2) inhibits [this gene product] [BioGRID, CA1, Cui2007, DIP, ELM, HINT, HPRD, HuRI, InnateDB, IntAct, KEGG, Lit-BM-17, SPIKE, Wang; PMID 9488477, 9305912, 8816500, 15694340, 17289999, 33961781, 9130713, 9463381, 12853473, 16697956, 9525867, 22705850, 32296183, 17145710]
- BCL2L1 (Bcl-2-like protein 1) activates or inhibits [this gene product] [BioGRID, CA1, Cui2007, HINT, HPRD, HuRI, InnateDB, IntAct, Lit-BM-17, SPIKE, Wang; PMID 11342619, 9305912, 15694340, 15721256, 26871637, 9027312, 12853473, 16697956, 9525867, 22705850, 16189514, 27107012, 31515488, 32296183]
- BCL2L2 (Bcl-2-like protein 2) inhibits [this gene product] [Cui2007, HINT, HPRD, HuRI, InnateDB, IntAct, Lit-BM-17, SPIKE, Wang; PMID 15694340, 30217970, 25416956, 16697956, 27107012, 32296183, 10381646, 17145710]
- CSNK2A1 (Casein kinase II subunit alpha) activates [this gene product] [Cui2007, Kinexus, PhosphoNetworks, PhosphoSite, Wang, iPTMnet, phosphoELM; PMID 11084041, 14633680, 24637719]
- Signalling regulators without a cited paper, each activates [this gene product]: TP53 [Cui2007, Wang]
- CTNNB1 (Catenin beta-1) induces transcription of [this gene product] [TFactS; PMID 15592430]
- PANDA acts on [this gene product] [ncRDeathDB; PMID 21642992]
- Phosphorylation at Thr33 by CSNK2A1 [KEA, PhosphoNetworks, PhosphoSite; PMID 11084041]
- Phosphorylation at Ser35 by CSNK2A1 [KEA, PhosphoNetworks, PhosphoSite, phosphoELM; PMID 11084041]
- Binding partners, no direction known: BCL2A1 [HINT, HPRD, HuRI, InnateDB, IntAct, SPIKE; PMID 15694340, 10381646, 25416956, 31515488, 32296183, 16189514]; BCL2L10 [HINT, HuRI, IntAct; PMID 23235460, 32296183]; FATE1 [HuRI, InnateDB, IntAct; PMID 25416956, 21516116, 31515488, 32296183]; MCL1 [HPRD, Lit-BM-17, SPIKE; PMID 16697956, 21613222, 17145710]

Intercellular roles and location: intracellular, transmembrane, transmembrane predicted

Target: BIK
Identifier: Q13323
Protein name: Bcl-2-interacting killer